Recent Progress in Understanding the Action of Natural Compounds at Novel Therapeutic Drug Targets for the Treatment of Liver Cancer
Recent Progress in Understanding the Action of Natural Compounds at Novel Therapeutic Drug Targets for the Treatment of Liver Cancer. Yannan Zheng, et al. Front Oncol. 2021;11:795548. PMC8825370, F3

Proposed signalling pathway by which natural compounds induce apoptosis and example of targets of apoptosis in tumor cells for liver cancer drug development. FasL, Fas ligand; FADD, Fas-associated protein with death domain; TNFR1, tumor necrosis factor receptor 1; TRADD, TNFR1-associated via death domain; DISC, death-induced signalling complex; IAP, inhibitor of apoptosis protein; UPR, unfolded protein response; ER, endoplasmic reticulum; PERK, double-stranded RNA-activated protein kinase-like ER kinase; TRAF2, TNF receptor-associated factor 2; ELF2, eukaryotic initiation factor 2.

Automatic matches of the figure's words to Homo sapiens gene names (unchecked): FADD, TRAF2, ELF2, TRADD, BAD, BID, BAX, MEI1
